LRMDA: pathway-derived functional interactions
Reactome functional interaction network. Organism: Homo sapiens.

- LRMDA is acted on by [expression control] FOXA1, FOXA2.